Organism: Homo sapiens

Regulation collected from pathway and interaction resources:
- FOXA1 (Hepatocyte nuclear factor 3-alpha) regulates transcription of [this gene product] [PAZAR; PMID 21572391]

Intercellular roles and location: intracellular

Target: CEP15
Identifier: Q9HBI5
Protein name: Centrosomal protein 15